ADTRP (Homo sapiens): relations recorded in Comparative Toxicogenomics Database

ADTRP is affected by Copper [PMID 20971185]; N(alpha)-methyl-L-tryptophan [PMID 31054353]; Nicotine [PMID 23825647]; S-(1,2-dichlorovinyl)-L-cysteine [PMID 35811015]; benzo[a]pyrene [PMID 22316170, 27901495]; bisphenol A [PMID 31601247]; butanal [PMID 26079696]; cobalt dichloride [PMID 19320972, 24386269]; cyclosporin A [PMID 27989131]; diallyl disulfide [PMID 36758788]; formaldehyde [PMID 27664576]; fulvestrant [PMID 31601247]; hydroquinone [PMID 31256213]; isotretinoin [PMID 20436886]; lipopolysaccharide [PMID 35811015]; propanal [PMID 26079696]; silicon dioxide [PMID 23806026]; valproic acid [PMID 23179753, 29154799].